Regulator: HSD17B2
Type: protein
Organism: Homo sapiens
Identifier: P37059
Protein name: 17-beta-hydroxysteroid dehydrogenase type 2

Targets:
1. HSD17B2 up-regulates the quantity of 17beta-estradiol (small molecule) by chemical modification. PMID 8099587
2. HSD17B2 up-regulates the quantity of estrone (small molecule) by chemical modification. PMID 8099587